Organism: Methanosarcina mazei (strain ATCC BAA-159 / DSM 3647 / Goe1 / Go1 / JCM 11833 / OCM 88) (Methanosarcina frisia)

Member: Pyridoxal 5'-phosphate synthase subunit PdxS, gene pdxS (MM_2432), UniProt Q8PUA5, EC 4.3.3.6
  aldehydo-D-ribose 5-phosphate + D-glyceraldehyde 3-phosphate + L-glutamine = pyridoxal 5'-phosphate + L-glutamate + phosphate + 3 H2O + H(+) [RHEA:31507]
  Function: Catalyzes the formation of pyridoxal 5'-phosphate from ribose 5-phosphate (RBP), glyceraldehyde 3-phosphate (G3P) and ammonia. The ammonia is provided by the PdxT subunit. Can also use ribulose 5-phosphate and dihydroxyacetone phosphate as substrates, resulting from enzyme-catalyzed isomerization of RBP and G3P, respectively.
  Evidence for the pathway: by sequence model
Member: Pyridoxal 5'-phosphate synthase subunit PdxT, gene pdxT (MM_2433), UniProt Q8PUA4, EC 4.3.3.6, 3.5.1.2
  aldehydo-D-ribose 5-phosphate + D-glyceraldehyde 3-phosphate + L-glutamine = pyridoxal 5'-phosphate + L-glutamate + phosphate + 3 H2O + H(+) [RHEA:31507]
  L-glutamine + H2O = L-glutamate + NH4(+) [RHEA:15889]
  Evidence for the pathway: by sequence model

Pathway: pyridoxal 5'-phosphate biosynthesis (cofactor biosynthesis) in Methanosarcina mazei (strain ATCC BAA-159 / DSM 3647 / Goe1 / Go1 / JCM 11833 / OCM 88) (Methanosarcina frisia).
